SLC1A5: innate immunity interactions
Curated in InnateDB. Organism: Homo sapiens.

- ADRB2 physically associates with SLC1A5 (physical association). coimmunoprecipitation, epithelial cell, embryonic kidney cell line, PMID 23798571